Candidate Homo sapiens genes, from OCR of the figure and alias matching: HMGB1, TREM2, CD14, CD36, TLR4, APOE, PLCG2, CDC42, TIRAP, MYD88, TRAF6, TBK1, IRF3

Caption: Toll-like receptor 4 (TLR4) signaling in Alzheimer disease (AD). Following ligand binding, TLR4 activates downstream signaling pathways through myeloid differentiation primary response protein 88 (Myd88)-dependent and -independent pathways, leading to nuclear factor-κB (NF-κB) and interferon-β (IFN-β) activation. TLR4 activation enhances amyloid-beta (Aβ) phagocytosis by microglia. Scavenger receptors (SRs), cluster of differentiation (CD)14, and murine formyl peptide receptor 2 (mFPR2) are involved in this process. The two different pathways involved in Aβ uptake by microglia are MyD88–p38–SR and the MyD88-independent Cdc42/Rac pathway. TLR4 activation reduces CD36 expression, thereby inhibiting CD36-mediated phagocytosis of Aβ. Triggering receptor expressed on myeloid cells 2 (TREM2) negatively regulates TLR-induced inflammatory cytokine production. TREM2 regulates TLR4/phospholipase C γ2 (PLCγ2)-dependent inflammatory signaling. TREM2 interacts with apolipoprotein E (ApoE) to affect phagocytosis of apoptotic neurons. High-mobility group box protein 1 (HMGB1) interacts with Aβ and inhibits Aβ phagocytosis by microglia via TLR4 signaling. Straight and dotted arrows represent activation and inhibition, respectively.
Paper: TLR4 Targeting as a Promising Therapeutic Strategy for Alzheimer Disease Treatment. Yongji Zhou, et al. Front Neurosci. 2020;14:602508. PMC7775514, F1
Pathway figure: Toll-like receptor 4 (TLR4) signaling in Alzheimer disease (AD)
